Participants:
- a 1-acylglycerol [1-monoglyceride]: CHEBI:35759; formula C4H7O4R, charge 0; SMILES *C(=O)OCC(O)CO
- hexadecanoyl-CoA [palmitoyl-CoA(4−)]: CHEBI:57379; formula C37H62N7O17P3S, charge -4; SMILES CCCCCCCCCCCCCCCC(=O)SCCNC(=O)CCNC(=O)[C@H](O)C(C)(C)COP(=O)([O-])OP(=O)([O-])OC[C@H]1O[C@@H](n2cnc3c(N)ncnc32)[C@H](O)[C@@H]1OP(=O)([O-])[O-]
- an hexadecanoyl-acylglycerol [palmitoylacylglycerol]: CHEBI:156325; formula C20H37O5R, charge 0; SMILES [1*]C(=O)OCC(CO[3*])O[2*]
- CoA [coenzyme A(4−)]: CHEBI:57287; formula C21H32N7O16P3S, charge -4; SMILES CC(C)(COP(=O)([O-])OP(=O)([O-])OC[C@H]1O[C@@H](n2cnc3c(N)ncnc32)[C@H](O)[C@@H]1OP(=O)([O-])[O-])[C@@H](O)C(=O)NCCC(=O)NCCS
Reaction SMILES (left to right): *C(=O)OCC(O)CO.CCCCCCCCCCCCCCCC(=O)SCCNC(=O)CCNC(=O)[C@H](O)C(C)(C)COP(=O)([O-])OP(=O)([O-])OC[C@H]1O[C@@H](N2C=NC3=C2N=CN=C3N)[C@H](O)[C@@H]1OP(=O)([O-])[O-]>>[1*]C(=O)OCC(CO[3*])O[2*].CC(C)(COP(=O)([O-])OP(=O)([O-])OC[C@H]1O[C@@H](N2C=NC3=C2N=CN=C3N)[C@H](O)[C@@H]1OP(=O)([O-])[O-])[C@@H](O)C(=O)NCCC(=O)NCCS
Status: approved, chemically balanced.

Enzymes curated in Swiss-Prot (2 proteins, 2 organisms):
- Mus musculus (Mouse): Lpgat1, Acyl-CoA:lysophosphatidylglycerol acyltransferase 1 (Q91YX5; physiological direction left-to-right; experimental; PMID:20018982)
- Homo sapiens (Human): LPGAT1, Acyl-CoA:lysophosphatidylglycerol acyltransferase 1 (Q92604; physiological direction left-to-right; by similarity)

Literature: PMID:20018982

These participants make up RHEA:65100: a 1-acylglycerol + hexadecanoyl-CoA = an hexadecanoyl-acylglycerol + CoA
Specific form of: a 1-acylglycerol + an acyl-CoA = a 1,2-diacylglycerol + CoA (RHEA:39943); a 1-acylglycerol + an acyl-CoA = a 1,3-diacylglycerol + CoA (RHEA:77571)
